MNXR99676: Lea glycolipid exchange

Reaction: Lea glycolipid [side 1] = Lea glycolipid [side 2]
Mass and charge balanced. Transport between compartments.
Compounds:
- Lea glycolipid (MNXM8834; biggM:fuc14galacglcgalgluside_hs)

The same reaction in each source database:
- BiGG EX_fuc14galacglcgalgluside_hs_e (Lea glycolipid exchange): Lea glycolipid [model boundary] = Lea glycolipid [extracellular]
- BiGG FUC14GALACGLCGALGLUSIDEte (Blood group intracellular transport): Lea glycolipid [cytosol] = Lea glycolipid [extracellular]
- BiGG FUC14GALACGLCGALGLUSIDEtg (Blood group intracellular transport): Lea glycolipid [cytosol] = Lea glycolipid [Golgi]
